asoxime chloride
organism not stated, Comparative Toxicogenomics Database, MeSH C022870

Asoxime chloride binds to protein:
- ACHE (PMID 21438612)

Interactions in context:
- [tariquidar results in decreased activity of ABCB1 protein] which results in increased abundance of asoxime chloride (PMID 21600273)
- asoxime chloride inhibits the reaction [cyclohexyl methylphosphonofluoridate results in decreased activity of ACHE protein] (PMID 20096273)
- asoxime chloride inhibits the reaction [S-(N,N-diethylaminoethyl) isobutyl methylphosphothiolate results in decreased activity of ACHE protein] (PMID 20096273)
- asoxime chloride inhibits the reaction [Soman results in decreased activity of ACHE protein] (PMID 20096273)
